A compound

## Properties
* Formula: C16H20O9
* Exact mass: 356.1107
* Mol weight: 356.32

## Reactions
* Amaranthin + this compound <=> Celosianin II + D-Glucose (R08819, EC 2.3.1.-)
* Betanin + this compound <=> Lampranthin II + D-Glucose (R08823, EC 2.3.1.-)
* UDP-glucose + Ferulate <=> this compound + UDP (R08839, EC 2.4.1.120, 2.4.1.126)

The compound described above: 1-O-Feruloyl-beta-D-glucose
KEGG compound C17759
Also called: 1-Feruloyl-D-glucose

## Cross-references
* PubChem: 96024086
* NIKKAJI: J1.885.316G J322.813D
